Curated chemical-gene interactions, Comparative Toxicogenomics Database
Organism: Homo sapiens

The compound results in increased expression of mRNA:
- ABCB1 (PMID 16026610)

The compound results in increased expression of protein:
- ABCB1 (PMID 16026610)

Compound: FPEPIR regimen (MeSH C080222)
